Organism: Desulfovibrio salexigens DSM 2638
Source: RegPrecise 3
Regulator type: Transcription factor
Size: 1 genes in 1 operons
Method: comparative genomics reconstruction; positions are relative to the first gene's start codon

Regulated operons:
Operon adh
  Site: TGGTTCATATTGACACA at -264 (score 5.3)
  adh (Desal_0284): Alcohol dehydrogenase (EC 1.1.1.1); Acetaldehyde dehydrogenase (EC 1.2.1.10)

Regulon: DVU2394 regulon
Biological process: Energy metabolism
Regulator family: Fis
Regulator locus tag: Desal_0287
Regulog: DVU2394 - Desulfovibrionales
